Recon3D: Triacylglycerol synthesis
Organism: Homo sapiens
9 reactions and 21 genes.

- Rtotalcoa c + Glycerol 3-phosphate => Lysophosphatidic acid (homo sapiens) + CoA + 2 H+ in the cytosol. Glycerol-3-Phosphate Acyltransferase, encoded by GPAM or MBOAT2.
- Rtotal2coa c + Lysophosphatidic acid (homo sapiens) + 2 H+ => CoA + Phosphatidic acid (homo sapiens) in the cytosol. 1-Acylglycerol-3-Phosphate O-Acyltransferase 1, encoded by AGPAT2 or GPAT4 or AGPAT4 or AGPAT3 or AGPAT3 or AGPAT5 or AGPAT1 or MBOAT2.
- H2O + Phosphatidic acid (homo sapiens) => Diacylglycerol (homo sapiens) + Phosphate in the cytosol. Phosphatidic acid phosphatase, encoded by PLPP2 or PLPP1 or PLPP3 or PLPP1.
- Diacylglycerol (homo sapiens) + H2O => Rtotal c + H+ + Monoacylglycerol 2 (homo sapiens) in the cytosol. Lipase, encoded by LPL or CEL.
- Rtotalcoa c + Monoacylglycerol 2 (homo sapiens) => CoA + Diacylglycerol (homo sapiens) in the cytosol. Monoacylglycerol acyltransferase, encoded by MOGAT1 or MOGAT2.
- Rtotal3coa c + Diacylglycerol (homo sapiens) => CoA + Triacylglycerol (homo sapiens) in the cytosol. Diacylglycerol acyltransferase, encoded by DGAT1 or DGAT2.
- H2O + Triacylglycerol (homo sapiens) => R total 3 position + Diacylglycerol (homo sapiens) + H+ in the cytosol. Lipase, encoded by LPL or LIPC or CEL or PNPLA3.
- H2O + Monoacylglycerol 2 (homo sapiens) => R total 2 position + Glycerol + H+ in the cytosol. Lipase, encoded by MGLL or MGLL.
- H2O + Phosphatidylglycerol (homo sapiens) => 1 acyl phosphoglycerol + R total 2 position + H+ in the extracellular space. Phospholipase, encoded by PLA2G3.

Genes: GPAM, MBOAT2, LPL, CEL, PLA2G3, MOGAT1, MOGAT2, PLPP2, PLPP1, PLPP3, AGPAT2, GPAT4, AGPAT4, AGPAT3, AGPAT5, AGPAT1, DGAT1, DGAT2, LIPC, PNPLA3, MGLL